Map3k20 (MGI:MGI:2443258)
Organism: Mus musculus
Type: Gene Ontology causal activity model

Annotated activities:
- Map3k20 has MAP kinase kinase kinase activity [direct assay: PMID 11042189]
- Map3k20 acts causally upstream of or within cytoskeleton organization [direct assay: PMID 11042189]
- Map3k20 acts causally upstream of or within embryonic digit morphogenesis [mutant phenotype: PMID 26755636]
- Map3k20 acts causally upstream of or within limb development [mutant phenotype: PMID 7957077]
Other statements:
- Map3k20 (located in cytoplasm) [direct assay: PMID 11042189]
- Map3k20 (located in nucleus) [direct assay: PMID 11042189]